Curated chemical-gene interactions, Comparative Toxicogenomics Database
Organism: Homo sapiens

Effects on cell and tissue processes:
- the compound results in decreased cellular metabolic process, in Endometrium, Cell Line, Tumor (PMID 33359023)

Compound: protodioscin (MeSH C459619)
